Lesiczka2024 - Genome-scale metabolic model of Rickettsia helvetica (BioModels MODEL2404170002): Glycine, serine and threonine metabolism
Organism: Rickettsia helvetica
9 reactions and 4 genes.
The model assigns no subsystems; reactions are grouped by the KEGG pathway of their KEGG reaction, so a group may be only a fragment of its pathway.

reaction | equation | compartment | EC | gene rule | PMID
Aspartate-semialdehyde dehydrogenase | L-Aspartate 4-semialdehyde + NADP+ + Phosphate <=> 4-Phospho-L-aspartate + H+ + NADPH | cytosol | 1.2.1.11 | Ir9_Rh_01019 | -
Aspartate kinase | L-Aspartate + ATP <=> 4-Phospho-L-aspartate + ADP | cytosol | 2.7.2.4 | Ir9_Rh_00278 | -
Glycine hydroxymethyltransferase, reversible | L-Serine + 5,6,7,8-Tetrahydrofolate <=> Glycine + H2O + 5,10-Methylenetetrahydrofolate | cytosol | 2.1.2.1 | Ir9_Rh_00267 | -
Sarcosine oxidase | H2O + O2 + Sarcosine => Formaldehyde + Glycine + Hydrogen peroxide | cytosol | 1.5.3.1 | - | -
L-serine deaminase | L-Serine => Ammonium + Pyruvate | cytosol | 4.3.1.15, 4.3.1.17, 4.3.1.19 | Ir9_Rh_01261 | -
Serine racemase | L-Serine <=> D-Serine | cytosol | 5.1.1.10, 5.1.1.18 | Ir9_Rh_01261 | -
Threonine aldolase | L-Threonine => Acetaldehyde + Glycine | cytosol | 4.1.2.48, 4.1.2.5 | Ir9_Rh_00267 | -
L-threonine dehydrogenase | NAD+ + L-Threonine => L-2-Amino-3-oxobutanoate + H+ + NADH | cytosol | 1.1.1.103 | - | -
L-threonine deaminase | L-Threonine => 2-Oxobutanoate + Ammonium | cytosol | 4.3.1.19 | Ir9_Rh_01261 | -

Genes: Ir9_Rh_01019, Ir9_Rh_00278, Ir9_Rh_00267, Ir9_Rh_01261